Organism: Homo sapiens
Source: CollecTRI2
Regulator class: transcription cofactor
Content: signed links from curated resources and from text mining of abstracts (ExTRI2); counts in brackets are statements of an increase or a decrease

Activated targets (31):
- CCN3 (cellular communication network factor 3): ExTRI2; PMID 36998974
- PKHD1 (PKHD1 ciliary IPT domain containing fibrocystin/polyductin): ExTRI2; PMID 17251353
- DHH (desert hedgehog signaling molecule): ExTRI2; PMID 28637242
- BAX (BCL2 associated X, apoptosis regulator): ExTRI2, TRRUST, SIGNOR (4 up, 0 down); PMID 22470139
- SORBS3 (sorbin and SH3 domain containing 3): ExTRI2; PMID 35822241
- PPP3CA (protein phosphatase 3 catalytic subunit alpha): ExTRI2; PMID 37494380
- CAMTA1 (calmodulin binding transcription activator 1): ExTRI2; PMID 25110239
- PAX8 (paired box 8): ExTRI2; PMID 19542741
- CDX2 (caudal type homeobox 2): ExTRI2; PMID 30526858
- NKX2-1 (NK2 homeobox 1): ExTRI2; PMID 19542741
- SOX6 (SRY-box transcription factor 6): Pavlidis2021; PMID 29511023
- DCTN5 (dynactin subunit 5): ExTRI2; PMID 17251353
- KIF3A (kinesin family member 3A): ExTRI2; PMID 17251353
- IHH (Indian hedgehog signaling molecule): ExTRI2; PMID 37035456
- BAK1 (BCL2 antagonist/killer 1): ExTRI2, TRRUST, SIGNOR (4 up, 0 down); PMID 22470139
- SOX9 (SRY-box transcription factor 9): ExTRI2, Pavlidis2021 (1 up, 1 down); PMID 29511023, 28637242
- DMRT1 (doublesex and mab-3 related transcription factor 1): ExTRI2; PMID 28637242
- CCN2 (cellular communication network factor 2): ExTRI2 (2 up, 0 down); PMID 23959471, 37494380
- WT1 (WT1 transcription factor): ExTRI2; PMID 28637242
- BDNF (brain derived neurotrophic factor): ExTRI2 (3 up, 0 down); PMID 37494380, 30121256
- CCNA2 (cyclin A2): ExTRI2; PMID 23959471
- SOX5 (SRY-box transcription factor 5): Pavlidis2021; PMID 29511023
- RSPO1 (R-spondin 1): ExTRI2; PMID 28637242
- GDF15 (growth differentiation factor 15): ExTRI2 (2 up, 0 down); PMID 38201456
- SMAD3 (SMAD family member 3): ExTRI2, TRRUST, SIGNOR (4 up, 0 down); PMID 22470139
- AREG (amphiregulin): ExTRI2; PMID 31983436
- LTBR (lymphotoxin beta receptor): ExTRI2, TRRUST, SIGNOR (4 up, 0 down); PMID 22470139
- SLC38A1 (solute carrier family 38 member 1): ExTRI2; PMID 29088718
- PRKCZ (protein kinase C zeta): ExTRI2; PMID 25075435
- OFD1 (OFD1 centriole and centriolar satellite protein): ExTRI2; PMID 17251353
- FOXL2 (forkhead box L2): ExTRI2; PMID 28637242

Repressed targets (4):
- ASNS (asparagine synthetase (glutamine-hydrolyzing)): ExTRI2, TRRUST, SIGNOR (0 up, 5 down); PMID 22470139
- SOX2 (SRY-box transcription factor 2): ExTRI2 (0 up, 2 down); PMID 30526858, 31444221
- IFNB1 (interferon beta 1): ExTRI2; PMID 35941675
- WNT4 (Wnt family member 4): ExTRI2; PMID 28637242

Targets with no sign in the literature, given a positive sign by the database's default rules (4):
- PKD2 (polycystin 2, transient receptor potential cation channel): ExTRI2; PMID 20833712
- RUNX2 (RUNX family transcription factor 2): ExTRI2; PMID 17251353
- CD274 (CD274 molecule): ExTRI2; PMID 36271541
- IGFBP1 (insulin like growth factor binding protein 1): TRRUST; PMID 20164440

Regulator: WWTR1 (WW domain containing transcription regulator 1)
